Transferred to 3.4.21.26
EC 3.4.22.18
Class: Hydrolases > Acting on peptide bonds (peptidases) > Cysteine endopeptidases

Comment
  Transferred entry: prolyl endopeptidase (thiol-dependent). Now EC 3.4.21.26, prolyl oligopeptidase

History
  EC 3.4.22.18 created 1981, deleted 1992
